# Aph1a-Psen1-Ncstn complex

Organism: Rattus norvegicus
Source: CORUM
Cell line: brain
Purification: anti tag coimmunoprecipitation
Reference: PMID 12297508

Presenilin, nicastrin and mAPH1a are essential components of the gamma-secretase complex that is required for the intramembrane proteolysis of membrane proteins including the amyloid-beta precursor protein (APP) and Notch. The authors use the splice variant mAPH-1a-L for the coimmunoprecipitation experiment. The authors show that endogenous mAPH-1, nicastrin, and the presenilin NTF:CTF heterodimers physically interact with each other in vivo and under the conditions that are compatible with gamma-secretase activity.

Subunits (3):
- Aph1a (aph-1A gamma-secretase subunit): Anterior pharynx defective 1 homolog A
- Psen1 (presenilin 1): Presenilin-1
- Ncstn (nicastrin): Nicastrin

Synonyms: Aph1a-pPsen1-nNcstn complex
Functions: proteasome-mediated ubiquitin-dependent protein catabolic process; ubiquitin-dependent protein catabolic process; Notch signaling pathway; plasma membrane
